MNXR201880: reaction in the MetaNetX namespace

Reaction: 1D-chiro-inositol [side 1] + 2 Na(+) [side 1] = 1D-chiro-inositol [side 2] + 2 Na(+) [side 2]
Mass and charge balanced. Transport between compartments.
Compounds:
- 1D-chiro-inositol (MNXM1364151; chebi:27372), C6H12O6, charge 0, SMILES O[C@H]1[C@H](O)[C@H](O)[C@@H](O)[C@H](O)[C@H]1O
- Na(+) (MNXM27; chebi:29101), Na, charge 1, SMILES [Na+]

The same reaction in each source database:
- Rhea 73315: 1D-chiro-inositol(out) + 2 Na(+)(out) = 1D-chiro-inositol(in) + 2 Na(+)(in)
